Negative regulation of BCR signaling by CD72-CD5 interaction (Human)
GO-CAM causal activity model. Organism: Homo sapiens.

Activities:
1. receptor ligand activity, enabled by CD72 [direct assay: PMID 1711157]
   input: CD5 [PMID 1711157]
   occurs in: plasma membrane (part of B cell) [PMID 1711157]
   part of: negative regulation of B cell receptor signaling pathway [PMID 35941532]
   provides input for step 2 (LYN protein tyrosine kinase activity) [direct assay: PMID 1711157]
2. protein tyrosine kinase activity, enabled by LYN [direct assay: PMID 7682714]
   input: CD5 [PMID 21701493]
   occurs in: cytosol (part of mature T cell) [PMID 11823534]
   part of: negative regulation of B cell receptor signaling pathway [PMID 35941532]
   directly positively regulates (+) step 3 (CD5 signaling receptor activity) [direct assay: PMID 7682714]
3. signaling receptor activity, enabled by CD5 [direct assay: PMID 1711157]
   input: PTPN6 [PMID 21701493]
   occurs in: plasma membrane (part of mature T cell) [PMID 11390434]
   part of: negative regulation of B cell receptor signaling pathway [PMID 1711157]
   directly positively regulates (+) step 4 (PTPN6 protein tyrosine phosphatase activity) [direct assay: PMID 1711157]
4. protein tyrosine phosphatase activity, enabled by PTPN6 [direct assay: PMID 29925997]
   occurs in: cytoplasm [PMID 10940933]
   part of: negative regulation of B cell receptor signaling pathway [PMID 35941532]

Gene products: CD5, CD72, LYN, PTPN6